# Dienestrol (USP/INN)
KEGG drug D00898
Also called: DV (TN)

[Properties]
  Formula: C18H18O2
  Exact mass: 266.1307
  Mol weight: 266.33

[Efficacy]
  Replenisher (estrogen), Estrogen receptor agonist

[Targets]
  NR3A (ESR)

[Pathways of the targets]
  Estrogen signaling pathway (hsa04915)

[Class]
  Hormonal agent
  DG01584  Estrogen receptor agonist

[Classification]
  Anatomical Therapeutic Chemical (ATC) classification > G GENITO URINARY SYSTEM AND SEX HORMONES > G03 SEX HORMONES AND MODULATORS OF THE GENITAL SYSTEM > G03C ESTROGENS > G03CB Synthetic estrogens, plain > G03CB01 Dienestrol
  Anatomical Therapeutic Chemical (ATC) classification > G GENITO URINARY SYSTEM AND SEX HORMONES > G03 SEX HORMONES AND MODULATORS OF THE GENITAL SYSTEM > G03C ESTROGENS > G03CC Estrogens, combinations with other drugs > G03CC02 Dienestrol
  Drug groups > Hormonal agent > DG01584  Estrogen receptor agonist
  Target-based classification of drugs > Nuclear receptors > Estrogen like receptors > Estrogen receptor > NR3A (ESR)

[Comment]
  Treatment of menopausal symptom
  Same as: C08090
  ATC code: G03CB01 G03CC02

[Cross-references]
  CAS: 84-17-3
  PubChem: 7847962
  ChEBI: 4518
  LigandBox: D00898
  J-GLOBAL: J150.533E
